Possible Homo sapiens genes, matched automatically to the figure's text: TNF, BIRC2, FOS, CEBPB, CCL20, CCL5, CCL2, CXCL1, CXCL6, CSF1, CSF2, IL18R1, FAS, JAG1, TRAF2, MAP2K7, TRADD, RIPK1, RELA, MAP2K3, ATF4, BAG4, IKBKB, CHUK, NFKBIA, CYLD, ITCH, CFLAR, CASP7, FADD, CASP8, CASP3, RIPK3, XIAP, MLKL, PIK3CA, AKT1, TRAF1, TRAF3, IL1B, IL6, LIF, BCL3, TNFAIP3, SOCS3, JUNB, JUN, MMP14, MMP9, MMP3, EDN1, VEGFD, NOD2, SELE, ICAM1, VCAM1, PTGS2, DAB2IP, IRF1, IFNB1

Caption: The mechanism through which agarwood against RAS. Red rectangle are the interaction targets of agarwood and RAS contained in the TNF signaling pathway. RAS = recurrent aphthous stomatitis, TNF = tumor necrosis factor
Paper: Network pharmacology-based strategy combined with molecular docking to explore the potential mechanism of agarwood against recurrent aphthous stomatitis. Si-Yu Tao, et al. Medicine (Baltimore). 2024 Mar 29;103(13). PMC10977553, F6
Pathway figure: Mechanism through which agarwood against RAS
